EC 3.5.1.14: N-acyl-aliphatic-L-amino acid amidohydrolase (BRENDA) (part 3 of 5)
Reaction: an N-acetyl-L-cysteine-S-conjugate + H2O = an L-cysteine-S-conjugate + acetate

Perrier, J.; Durand, A.; Giardina, T.; Puigserver, A. The rat kidney acylase 1. Evidence for a new cDNA form and comparisons with the porcine intestinal enzyme (2004), Comp. Biochem. Physiol. B, 138B, 277-283.
Organisms: Rattus norvegicus, Sus scrofa
Protein: Acy1a (Q6AYS7) (male Wistar rats) [Rattus norvegicus]; ACY1 (P37111) [Sus scrofa]
Source tissue: commercial preparation (from intestine) [Sus scrofa]; kidney [Rattus norvegicus]; small intestine [Sus scrofa]
Cloning: ACYI, DNA and amino acid sequence determination and analysis, comparison with the porcine intestinal enzyme [Rattus norvegicus]; ACYI, DNA and amino acid sequence determination and analysis, comparison with the rat kidney enzyme [Sus scrofa]
Names used: ACY 1a [Rattus norvegicus]; ACY 1b [Sus scrofa]; acylase 1 [Rattus norvegicus, Sus scrofa]; aminoacylase-1A [Rattus norvegicus]; aminoacylase-1B [Sus scrofa]

Maceyka, M.; Nava, V.E.; Milstien, S.; Spiegel, S. Aminoacylase 1 is a sphingosine kinase 1-interacting protein (2004), FEBS Lett., 568, 30-34.
Organisms: Mus musculus
Natural substrates and products: the enzyme is involved in the regulation of oxidative stress, and, by direct interaction, of sphingosine kinase type 1, SphK1, which has a role in cell growth promotion and inhibition of tumor cell apoptosis, Acy1 induces redistribution of SphK1 to the plasma membrane from cytosol, overview
Substrates and products: the enzyme interacts with sphingosine kinase type 1, SphK1
Metals and ions: metalloenzyme
Source tissue: kidney
Cloning: cloning of Acy1 from a mouse kidney library, expression of the C-terminal fragment in HEK-293 cells, in vitro expression of the GST-tagged C-terminal fragment, expression as myc-tagged enzyme in Cos-7 cells, expression with murine sphingosine kinase type 1, SphK1, in a yeast two-hybrid system
Purification: recombinant GST-tagged C-terminal fragment from an in vitro expression system by glutathione affinity chromatography
Names used: Acy1; aminoacylase 1; sphingosine kinase 1-interacting protein

Xie, Q.; Zhou, H.M. Refolding intermediate of guanidine hydrochloride denatured aminoacylase (2004), Int. J. Biochem. Cell Biol., 36, 1332-1340.
Organisms: Sus scrofa
Substrates and products: chloroacetyl-L-leucine + H2O <=> chloroacetate + L-leucine
Source tissue: kidney
Purification: native enzyme from kidney by acetone precipitation, ion exchange chromatography, and gel filtration to homogeneity
Renaturation: denaturation of the enzyme with 6 M guanidinium hydrochloride, dilution 60fold with Tris-HCl buffer, pH 7.5, determination of the refolding intermediate of guanidine hydrochloride denatured aminoacylase, the refolded enzyme shows 58-24% of maximal activity dependent on the temperature during refolding, 58% of native activity after refolding at 4°C, overview

Koreishi, M.; Zhang, D.; Imanaka, H.; Imamura, K.; Adachi, S.; Matsuno, R.; Nakanishi, K. A novel acylase from Streptomyces mobaraensis that efficiently catalyzes hydrolysis/synthesis of capsaicins as well as N-acyl-L-amino acids and N-acyl-peptides (2006), J. Agric. Food Chem., 54, 72-78.
Organisms: Streptomyces mobaraensis
Protein: i.e. Streptomyces luteoreticuli, strains NBRC/IFO 13819 and 13422
Substrates and products: 8-methyl-N-vanillyl-6-nonenamide + H2O -> ? (i.e. capsaicin); substrate synthesis in an aqueous/n-hexane biphasic system; N-lauroyl-glycine + H2O -> laurate + glycine; N-lauroyl-L-alanine + H2O -> laurate + L-alanine; N-lauroyl-L-arginine + H2O -> laurate + L-arginine; N-lauroyl-L-asparagine + H2O -> laurate + L-asparagine; N-lauroyl-L-aspartate + H2O -> laurate + L-aspartate; N-lauroyl-L-glutamate + H2O -> laurate + L-glutamate; N-lauroyl-L-glutamine + H2O -> laurate + L-glutamine; N-lauroyl-L-glutaminyl-glycine + H2O -> laurate + L-glutaminyl-glycine; N-lauroyl-L-glutaminyl-L-lysine + H2O -> laurate + L-glutaminyl-L-lysine; N-lauroyl-L-glutamyl-glycine + H2O -> laurate + L-glutamyl-glycine; N-lauroyl-L-histidine + H2O -> laurate + L-histidine; N-lauroyl-L-isoleucine + H2O -> laurate + L-isoleucine; N-lauroyl-L-leucine + H2O -> laurate + L-leucine; N-lauroyl-L-methionine + H2O -> laurate + L-methionine; N-lauroyl-L-phenylalanine + H2O -> laurate + L-phenylalanine; N-lauroyl-L-serine + H2O -> laurate + L-serine (best substrate); N-lauroyl-L-threonine + H2O -> laurate + L-threonine; N-lauroyl-L-tryptophan + H2O -> laurate + L-tryptophan; N-lauroyl-L-tyrosine + H2O -> laurate + L-tyrosine; N-lauroyl-L-valine + H2O -> laurate + L-valine; Nalpha-lauroyl-L-lysine + H2O -> laurate + L-lysine; Nepsilon-lauroyl-L-lysine + H2O -> laurate + L-lysine
Metals and ions: Co2+ (activates and stabilizes, 148% activity at 0.1 mM, tightly bound to the enzyme)
Inhibitors (-): 1,10-phenanthroline (24% inhibition); EDTA (13% inhibition); no effects by GSH, L-Cys, (NH4)6Mo7O24, PMSF, PCMB, DTT, MgSO4, AgNO3, CaCl2, FeSO4, ZnCl2, and CuSO4
Specific activity: 22 µmol/min/mg (purified enzyme, substrate N-lauroyl-L-tryptophan); 25 µmol/min/mg (purified enzyme, substrate N-lauroyl-L-phenylalanine); 70 µmol/min/mg (purified enzyme, substrate N-lauroyl-L-glutaminyl-L-lysine); 87 µmol/min/mg (purified enzyme, substrate N-lauroyl-L-valine); 90 µmol/min/mg (purified enzyme, substrate N-lauroyl-L-glutamyl-glycine); 90 µmol/min/mg (purified enzyme, substrate N-lauroyl-L-isoleucine); 110 µmol/min/mg (purified enzyme, substrate N-lauroyl-L-glutaminyl-glycine); 118 µmol/min/mg (purified enzyme, substrate N-lauroyl-L-histidine); 129 µmol/min/mg (purified enzyme, substrate N-lauroyl-L-leucine); 138 µmol/min/mg (purified enzyme, substrate N-lauroyl-L-aspartic acid); 145 µmol/min/mg (purified enzyme, substrate N-lauroyl-L-tyrosine); 177 µmol/min/mg (purified enzyme, substrate N-lauroyl-L-methionine); 194 µmol/min/mg (purified enzyme, substrate N-lauroyl-L-arginine); 196 µmol/min/mg (purified enzyme, substrate N-lauroyl-L-glutamic acid); 210 µmol/min/mg (purified enzyme, substrate capsaicin); 221 µmol/min/mg (purified enzyme, substrate N-lauroyl-L-glutamine); 222 µmol/min/mg (purified enzyme, substrate N-lauroyl-glycine); 227 µmol/min/mg (purified enzyme, substrate N-lauroyl-L-asparagine); 230 µmol/min/mg (purified enzyme, substrate N-lauroyl-L-threonine); 236 µmol/min/mg (purified enzyme, substrate N-lauroyl-L-alanine); 244 µmol/min/mg (purified enzyme, substrate N-lauroyl-L-lysine); 295 µmol/min/mg (purified enzyme, substrate N-lauroyl-L-serine)
Subunits: dimer (1 * 61000 + 1 * 19000, SDS-PAGE, the enzyme is active only as complete heterodimer)
Molecular weight: 19000 Da (1 * 61000 + 1 * 19000, SDS-PAGE, the enzyme is active only as complete heterodimer); 61000 Da (1 * 61000 + 1 * 19000, SDS-PAGE, the enzyme is active only as complete heterodimer); 75000 Da (gel filtration)
pH optimum: 8
Temperature optimum: 55 °C
pH stability: 5-8 (50 mm Tris, 0.5 mM Co2+, 37°C, stable)
Thermal stability: 55 °C (1 h, pH 7.8, stable, above 55°C the enzyme is stable only in presence of Co2+)
Stability: Co2+ activates and stabilizes
Purification: native enzyme 1300fold by ammonium sulfate fractionation, dialysis, ion exchange chromatography, hydroxyapatite chromatography, and a second step of dialysis

Groger, H.; Trauthwein, H.; Buchholz, S.; Drauz, K.; Sacherer, C.; Godfrin, S.; Werner, H. The first aminoacylase-catalyzed enantioselective synthesis of aromatic beta-amino acids (2004), Org. Biomol. Chem., 2, 1977-1978.
Organisms: Sus scrofa
Substrates and products: acetyl-L-beta amino acid + H2O -> acetate + L-beta amino acid; chloroacetyl-L-4-fluorophenylalanine + H2O -> chloroacetate + L-4-fluorophenylalanine; chloroacetyl-L-4-methoxyphenylalanine + H2O -> chloroacetate + L-4-methoxyphenylalanine; chloroacetyl-L-beta amino acid + H2O -> chloroacetate + L-beta amino acid; chloroacetyl-L-phenylalanine + H2O -> chloroacetate + L-phenylalanine; the enzyme cataylzes high enantioselective reactions
Source tissue: commercial preparation (from kideney); kidney
pH optimum: 7.7-7.8 (assay at)
Temperature optimum: 37.5 °C (assay at)
Application: synthesis (aminoacylase-catalyzed enantioselective synthesis of aromatic beta-amino acids)

Youshko, M.I.; van Langen, L.M.; Sheldon, R.A.; Svedas, V.K. Application of aminoacylase I to the enantioselective resolution of alpha-amino acid esters and amides (2004), Tetrahedron, 15, 1933-1936.
Organisms: Aspergillus melleus
Natural substrates and products: N-acetyl-L-amino acid + H2O -> carboxylic acid + L-amino acid
Substrates and products: butanolysis and enantioselective hydrolysis of carboxylic acid esters, the activity of the enzyme is not restricted to N-acyl transfers, other substrates are e.g. L-aminobutyric acid alkyl esters, L-aminobutyric acid amide, L-4-hydroxyphenylglycine, and L-4-hydroxyphenylglycine amide, overview; N-acetyl-L-amino acid + H2O -> carboxylic acid + L-amino acid (highly enantioselective hydrolysis of esters and amides, the L-configuration is preferred, overview)
pH optimum: 7.5 (assay at)
Temperature optimum: 25 °C (assay at)
Application: synthesis (biocatalytic production of optically active amino acids and their derivatives, which are broadly used as physiologically active compounds, chiral auxiliaries or synthons and as intermediates in pharmaceutical, food and agrochemistry)
Names used: aminoacylase I

Lindner, H.A.; Alary, A.; Wilke, M.; Sulea, T. Probing the acyl-binding pocket of aminoacylase-1 (2008), Biochemistry, 47, 4266-4275.
Organisms: Homo sapiens, Sus scrofa
Protein: ACY1 (Q03154) [Homo sapiens]
Substrates and products: N-2,2-dimethylpropionyl-L-methionine + H2O -> 2,2-dimethyl-propionate + L-methionine [Sus scrofa, Homo sapiens]; N-acetyl-L-glutamate + H2O -> acetate + L-glutamate [Sus scrofa, Homo sapiens]; N-acetyl-L-methionine + H2O -> acetate + L-methionine [Homo sapiens]; N-benzoyl-L-glutamate + H2O -> benzoate + L-glutamate [Sus scrofa, Homo sapiens]; N-benzoyl-L-methionine + H2O -> benzoate + L-methionine [Sus scrofa, Homo sapiens]; N-butanoyl-L-methionine + H2O -> butanoate + L-methionine [Sus scrofa, Homo sapiens]; N-cyclohexanoyl-L-methionine + H2O -> hexanoate + L-methionine [Homo sapiens]; N-cyclohexanoyl-L-methionine + H2O -> cyclohexanecarboxylate + L-methionine [Sus scrofa]; N-cyclopentanoyl-L-methionine + H2O -> pentanoate + L-methionine [Homo sapiens]; N-cyclopentanoyl-L-methionine + H2O -> cyclopentanecarboxylate + L-methionine [Sus scrofa]; N-formyl-L-methionine + H2O -> formate + L-methionine [Homo sapiens]; N-formyl-Lmethionine + H2O -> formate + L-methionine [Sus scrofa]; N-hexanoyl-L-methionine + H2O -> hexanoate + L-methionine [Sus scrofa, Homo sapiens]; N-isobutanoyl-L-methionine + H2O -> isobutanoate + L-methionine [Sus scrofa, Homo sapiens]; N-isopentanoyl-L-methionine + H2O -> isopentanoate + L-methionine [Sus scrofa, Homo sapiens]; N-pentanoyl-L-methionine + H2O -> pentanoate + L-methionine [Sus scrofa, Homo sapiens]; N-propionyl-L-methionine + H2O -> propionate + L-methionine [Sus scrofa, Homo sapiens]
KM: 0.01 mM for N-hexanoyl-L-methionine (hydrolysis of N-acyl-L-methionine substrates by pAcy1) [Sus scrofa]; 0.03 mM for N-pentanoyl-L-methionine (hydrolysis of N-acyl-L-methionine substrates by pAcy1) [Sus scrofa]; 0.19 mM for N-pentanoyl-L-methionine (hydrolysis of N-acyl-L-methionine substrates by hAcy1) [Homo sapiens]; 0.31 mM for N-cyclohexanoyl-L-methionine (hydrolysis of N-acyl-L-methionine substrates by pAcy1) [Sus scrofa]; 0.31 mM for N-butanoyl-L-methionine (hydrolysis of N-acyl-L-methionine substrates by pAcy1) [Sus scrofa]; 0.34 mM for N-propionyl-L-methionine (hydrolysis of N-acyl-L-methionine substrates by hAcy1) [Homo sapiens]; 0.38 mM for N-benzoyl-L-methionine (hydrolysis of N-acetyl-L-methionine substrates by Wild-Type porcine Acy1) [Sus scrofa]; 0.4 mM for N-acetyl-L-methionine (hydrolysis of NAM and selected N-acyl-L-methionine substrates by hAcy1-T347S-mutant) [Homo sapiens]; 0.41 mM for N-benzoyl-L-methionine (hydrolysis of N-acetyl-L-methionine substrates by wild-type human Acy1) [Homo sapiens]; 0.43 mM for N-acetyl-L-methionine (hydrolysis of N-acyl-L-methionine substrates by hAcy1) [Homo sapiens]; 0.54 mM for N-isopentanoyl-L-methionine (hydrolysis of NAM and selected N-acyl-L-methionine substrates by hAcy1-L372V-mutant) [Homo sapiens]; 0.55 mM for N-propionyl-L-methionine (hydrolysis of N-acyl-L-methionine substrates by pAcy1) [Sus scrofa]; 0.64 mM for N-cyclopentanoyl-L-methionine (hydrolysis of N-acyl-L-methionine substrates by pAcy1) [Sus scrofa]; 0.73 mM for N-butanoyl-L-methionine (hydrolysis of N-acyl-L-methionine substrates by hAcy1) [Homo sapiens]; 0.76 mM for N-acetyl-L-methionine (hydrolysis of NAM and selected N-acyl-L-methionine substrates by hAcy1-T347F-mutant) [Homo sapiens]; 0.81 mM for N-benzoyl-L-methionine (hydrolysis of N-acetyl-L-methionine substrates by wild-type human Acy1) [Homo sapiens]; 0.9 mM for N-isopentanoyl-L-methionine (hydrolysis of N-acyl-L-methionine substrates by pAcy1) [Sus scrofa]; 1.01 mM for N-hexanoyl-L-methionine (hydrolysis of N-acyl-L-methionine substrates by hAcy1) [Homo sapiens]; 1.14 mM for N-acetyl-L-methionine (hydrolysis of NAM and selected N-acyl-L-methionine substrates by hAcy1-I177A-mutant) [Homo sapiens]; 1.17 mM for N-cyclohexanoyl-L-methionine (hydrolysis of NAM and selected N-acyl-L-methionine substrates by hAcy1-T347S-mutant) [Homo sapiens]; 1.35 mM for N-acetyl-L-methionine (hydrolysis of NAM and selected N-acyl-L-methionine substrates by hAcy1-L372I-mutant) [Homo sapiens]; 1.63 mM for N-benzoyl-L-methionine (hydrolysis of N-acetyl-L-glutamate substrates by wild-type human Acy1) [Homo sapiens]; 1.72 mM for N-acetyl-L-methionine (hydrolysis of NAM and selected N-acyl-L-methionine substrates by hAcy1-I177L-mutant) [Homo sapiens]; 2.1 mM for N-isopentanoyl-L-methionine (hydrolysis of NAM and selected N-acyl-L-methionine substrates by hAcy1-L372A-mutant) [Homo sapiens]; 2.72 mM for N-acetyl-L-methionine (hydrolysis of N-acyl-L-methionine substrates by pAcy1) [Sus scrofa]; 2.76 mM for N-acetyl-L-methionine (hydrolysis of NAM and selected N-acyl-L-methionine substrates by hAcy1-L372V-mutant) [Homo sapiens]; 2.78 mM for N-acetyl-L-methionine (hydrolysis of NAM and selected N-acyl-L-methionine substrates by hAcy1-T347G-mutant) [Homo sapiens]; 3.56 mM for N-hexanoyl-L-methionine (hydrolysis of NAM and selected N-acyl-L-methionine substrates by hAcy1-I177A-mutant) [Homo sapiens]; 3.71 mM for N-benzoyl-L-glutamate (hydrolysis of N-acetyl-L-glutamate substrates by Wild-Type porcine Acy1) [Sus scrofa]; 4.27 mM for N-isopentanoyl-L-methionine (hydrolysis of N-acyl-L-methionine substrates by hAcy1) [Homo sapiens]; 4.32 mM for N-acetyl-L-methionine (hydrolysis of NAM and selected N-acyl-L-methionine substrates by hAcy1-L372G-mutant) [Homo sapiens]; 5.22 mM for N-hexanoyl-L-methionine (hydrolysis of NAM and selected N-acyl-L-methionine substrates by hAcy1-I177L-mutant) [Homo sapiens]; 6.23 mM for N-cyclohexanoyl-L-methionine (hydrolysis of N-acyl-L-methionine substrates by hAcy1) [Homo sapiens]
KM: 7.18 mM for N-cyclopentanoyl-L-methionine (hydrolysis of N-acyl-L-methionine substrates by hAcy1) [Homo sapiens]; 7.29 mM for N-isopentanoyl-L-methionine (hydrolysis of NAM and selected N-acyl-L-methionine substrates by hAcy1-L372I-mutant) [Homo sapiens]; 15.3 mM for N-isobutanoyl-L-methionine (hydrolysis of N-acyl-L-methionine substrates by hAcy1) [Homo sapiens]; 16.8 mM for N-formyl-L-methionine (hydrolysis of N-acyl-L-methionine substrates by hAcy1) [Homo sapiens]; 35.4 mM for N-formyl-Lmethionine (hydrolysis of N-acyl-L-methionine substrates by pAcy1) [Sus scrofa]; 58.5 mM for N-isobutanoyl-L-methionine (hydrolysis of N-acyl-L-methionine substrates by pAcy1) [Sus scrofa]; 63 mM for N-acetyl-L-glutamate (hydrolysis of N-acetyl-L-glutamate substrates by wild-type human Acy1) [Homo sapiens]; 70 mM for N-acetyl-L-glutamate (hydrolysis of N-acetyl-L-glutamate substrates by wild-type human Acy1) [Homo sapiens]; 102 mM for N-acetyl-L-glutamate (hydrolysis of N-acetyl-L-glutamate substrates by Wild-Type porcine Acy1) [Sus scrofa]; 168 mM for N-2,2-dimethylpropionyl-L-methionine (hydrolysis of N-acyl-L-methionine substrates by hAcy1) [Homo sapiens]; 585 mM for N-2,2-dimethylpropionyl-L-methionine (hydrolysis of N-acyl-L-methionine substrates by pAcy1) [Sus scrofa]
kcat: 0.0015 s-1 for N-2,2-dimethylpropionyl-L-methionine (kcat for the hydrolysis of N-acetyl-L-methionine substrates by pAcy1) [Sus scrofa]; 0.0015 s-1 for N-2,2-dimethylpropionyl-L-methionine (kcat for the hydrolysis of N-acyl-L-methionine substrates by hAcy1) [Homo sapiens]; 0.00623 s-1 for N-cyclohexanoyl-L-methionine (kcat for the hydrolysis of N-acyl-L-methionine substrates by hAcy1) [Homo sapiens]; 0.0101 s-1 for N-benzoyl-L-glutamate (kcat for the hydrolysis of N-acyl-L-glutamate substrates by hAcy1) [Homo sapiens]; 0.052-2.1 s-1 for N-hexanoyl-L-methionine (kcat for the hydrolysis of NAM and selected N-acyl-L-methionine substrates by hAcy1-I177A-mutant) [Homo sapiens]; 0.105 s-1 for N-isopentanoyl-L-methionine (kcat for the hydrolysis of N-acyl-L-methionine substrates by hAcy1) [Homo sapiens]; 0.115 s-1 for N-benzoyl-L-glutamate (kcat for the hydrolysis of N-acetyl-L-glutamate substrates by pAcy1) [Sus scrofa]; 0.129 s-1 for N-cyclohexanoyl-L-methionine (kcat for the hydrolysis of NAM and selected N-acyl-L-methionine substrates by hAcy1-T347S-mutant) [Homo sapiens]; 0.145 s-1 for N-cyclohexanoyl-L-methionine (kcat for the hydrolysis of N-acetyl-L-methionine substrates by pAcy1) [Sus scrofa]; 0.158 s-1 for N-benzoyl-L-methionine (kcat for the hydrolysis of N-acyl-L-methionine substrates by hAcy1) [Homo sapiens]; 0.34 s-1 for N-isopentanoyl-L-methionine (kcat for the hydrolysis of NAM and selected N-acyl-L-methionine substrates by hAcy1-L372V-mutant) [Homo sapiens]; 0.529 s-1 for N-isobutanoyl-L-methionine (kcat for the hydrolysis of N-acyl-L-methionine substrates by hAcy1) [Homo sapiens]; 0.694 s-1 for N-isopentanoyl-L-methionine (kcat for the hydrolysis of N-acetyl-L-methionine substrates by pAcy1) [Sus scrofa]; 1.2 s-1 for N-acetyl-L-methionine (kcat for the hydrolysis of NAM and selected N-acyl-L-methionine substrates by hAcy1-T347F-mutant) [Homo sapiens]; 1.3 s-1 for N-benzoyl-L-methionine (kcat for the hydrolysis of N-acetyl-L-methionine substrates by pAcy1) [Sus scrofa]; 2.01 s-1 for N-isopentanoyl-L-methionine (kcat for the hydrolysis of NAM and selected N-acyl-L-methionine substrates by hAcy1-L372I-mutant) [Homo sapiens]; 3.3 s-1 for N-isopentanoyl-L-methionine (kcat for the hydrolysis of NAM and selected N-acyl-L-methionine substrates by hAcy1-L372A-mutant) [Homo sapiens]; 4.3 s-1 for N-hexanoyl-L-methionine (kcat for the hydrolysis of N-acetyl-L-methionine substrates by pAcy1) [Sus scrofa]; 4.49 s-1 for N-acetyl-L-methionine (kcat for the hydrolysis of NAM and selected N-acyl-L-methionine substrates by hAcy1-L372I-mutant) [Homo sapiens]; 5.36 s-1 for N-isopentanoyl-L-methionine (kcat for the hydrolysis of NAM and selected N-acyl-L-methionine substrates by hAcy1-L372A-mutant) [Homo sapiens]; 6.08 s-1 for N-isopentanoyl-L-methionine (kcat for the hydrolysis of N-acetyl-L-methionine substrates by pAcy1) [Sus scrofa]; 6.08 s-1 for N-isobutanoyl-L-methionine (kcat for the hydrolysis of N-acyl-L-methionine substrates by hAcy1) [Homo sapiens]; 9.51 s-1 for N-hexanoyl-L-methionine (kcat for the hydrolysis of NAM and selected N-acyl-L-methionine substrates by hAcy1-I177A-mutant) [Homo sapiens]; 11.2 s-1 for N-cyclopentanoyl-L-methionine (kcat for the hydrolysis of N-acetyl-L-methionine substrates by pAcy1) [Sus scrofa]; 12.1 s-1 for N-acetyl-L-methionine (kcat for the hydrolysis of NAM and selected N-acyl-L-methionine substrates by hAcy1-L372V-mutant) [Homo sapiens]; 13.3 s-1 for N-cyclopentanoyl-L-methionine (kcat the hydrolysis of N-acyl-L-methionine substrates by hAcy1) [Homo sapiens]; 16.1 s-1 for N-hexanoyl-L-methionine (kcat for the hydrolysis of N-acyl-L-methionine substrates by hAcy1) [Homo sapiens]; 16.2 s-1 for N-pentanoyl-L-methionine (kcat for the hydrolysis of N-acyl-L-methionine substrates by hAcy1) [Homo sapiens]; 16.6 s-1 for N-acetyl-L-methionine (kcat for the hydrolysis of NAM and selected N-acyl-L-methionine substrates by hAcy1-L372G-mutant) [Homo sapiens]; 18.2 s-1 for N-pentanoyl-L-methionine (kcat for the hydrolysis of N-acetyl-L-methionine substrates by pAcy1) [Sus scrofa]
kcat: 20.1 s-1 for N-benzoyl-L-methionine (kcat for the hydrolysis of N-acyl-L-methionine substrates by hAcy1-T347S-mutant) [Homo sapiens]; 25.7 s-1 for N-propionyl-L-methionine (kcat for the hydrolysis of N-acyl-L-methionine substrates by hAcy1) [Homo sapiens]; 38.3 s-1 for N-acetyl-L-methionine (kcat for the hydrolysis of N-acyl-L-methionine substrates by hAcy1) [Homo sapiens]; 39.4 s-1 for N-hexanoyl-L-methionine (kcat for the hydrolysis of NAM and selected N-acyl-L-methionine substrates by hAcy1-I177L-mutant) [Homo sapiens]; 46 s-1 for N-acetyl-L-methionine (kcat for the hydrolysis of NAM and selected N-acyl-L-methionine substrates by hAcy1-T347G-mutant) [Homo sapiens]; 63.4 s-1 for N-acetyl-L-glutamate (kcat for the hydrolysis of N-acyl-L-glutamate substrates by hAcy1-T347S-mutant) [Homo sapiens]; 64.6 s-1 for N-acetyl-L-methionine (kcat for the hydrolysis of NAM and selected N-acyl-L-methionine substrates by hAcy1-T347S-mutant) [Homo sapiens]; 66.7 s-1 for N-acetyl-L-methionine (kcat for the hydrolysis of NAM and selected N-acyl-L-methionine substrates by hAcy1-I177A-mutant) [Homo sapiens]; 89.8 s-1 for N-isobutanoyl-L-methionine (kcat for the hydrolysis of N-acetyl-L-methionine substrates by pAcy1) [Sus scrofa]; 93.7 s-1 for N-acetyl-L-methionine (kcat for the hydrolysis of NAM and selected N-acyl-L-methionine substrates by hAcy1-I177L-mutant) [Homo sapiens]; 107 s-1 for N-butanoyl-L-methionine (kcat for the hydrolysis of N-acetyl-L-methionine substrates by pAcy1) [Sus scrofa]; 120 s-1 for N-acetyl-L-glutamate (kcat for the hydrolysis of N-acyl-L-glutamate substrates by hAcy1-T347S-mutant) [Homo sapiens]; 134 s-1 for N-acetyl-L-methionine (kcat for the hydrolysis of N-acetyl-L-methionine substrates by pAcy1) [Sus scrofa]; 139 s-1 for N-butanoyl-L-methionine (kcat for the hydrolysis of N-acyl-L-methionine substrates by hAcy1) [Homo sapiens]; 156 s-1 for N-acetyl-L-glutamate (kcat for the hydrolysis of N-acyl-L-glutamate substrates by hAcy1) [Homo sapiens]; 168 s-1 for N-propionyl-L-methionine (kcat for the hydrolysis of N-acetyl-L-methionine substrates by pAcy1) [Sus scrofa]; 177 s-1 for N-formyl-L-methionine (kcat for the hydrolysis of N-acyl-L-methionine substrates by hAcy1) [Homo sapiens]; 200 s-1 for N-formyl-Lmethionine (kcat for the hydrolysis of N-acetyl-L-methionine substrates by pAcy1) [Sus scrofa]; 207 s-1 for N-acetyl-L-glutamate (kcat for the hydrolysis of N-acetyl-L-glutamate substrates by pAcy1) [Sus scrofa]
Variants: I177A (2.7fold increased KM-value compared to the wildtype with N-acetyl-L-methionine moiety) [Homo sapiens]; I177A (3.5fold increased KM-value compared to the wildtype with N-hexanoyl-L-methionine moiety) [Homo sapiens]; I177L (4fold increased KM-value compared to the wildtype with N-acetyl-L-methionine moiety) [Homo sapiens]; I177L (5.2fold increased KM-value compared to the wildtype with N-hexanoyl-L-methionine moiety) [Homo sapiens]; L372A (2fold decreased KM-value compared to the wildtype with N-isopentanoyl-L-methionine) [Homo sapiens]; L372G (10fold increased KM-value compared to the wildtype with N-acetyl-L-methionine moiety) [Homo sapiens]; L372I (1,7fold increased KM-value compared to the wildtype with N-isopentanoyl-L-methionine moiety) [Homo sapiens]; L372I (3.1fold increased KM-value compared to the wildtype with N-acetyl-L-methionine moiety) [Homo sapiens]; L372V (6.4fold increased KM-value compared to the wildtype with N-acetyl-L-methionine moiety) [Homo sapiens]; L372V (7.9fold decreased KM-value compared to the wildtype with N-isopentanoyl-L-methionine moiety) [Homo sapiens]; T347F (1.8fold increased KM-value compared to the wildtype with N-acetyl-L-methionine moiety) [Homo sapiens]; T347G (6.5fold increased KM-value compared to the wildtype with N-acetyl-L-methionine moiety) [Homo sapiens]; T347S (1.1fold decreased KM-value compared to the wildtype with N-acetyl-L-methionine moiety) [Homo sapiens]; T347S (5.3fold decreased KM-value compared to the wildtype with N-cyclohexanoyl-L-methionine moiety) [Homo sapiens]
Names used: hAcy1 [Homo sapiens]; M20 [Sus scrofa, Homo sapiens]; pAcy1 [Sus scrofa]

Lindner, H.A.; Taefler-Naumann, M.; Roehm, K.H. N-acetylamino acid utilization by kidney aminoacylase-1 (2008), Biochimie, 90, 773-780.
Organisms: Homo sapiens, Sus scrofa
Protein: ACY1 (Q03154) [Homo sapiens]; ACY1 (P37111) [Sus scrofa]
Substrates and products: N-acetyl-glycine + H2O -> acetate + glycine [Sus scrofa, Homo sapiens]; N-acetyl-L-alanine + H2O -> acetate + L-alanine [Homo sapiens]; N-acetyl-L-arginine + H2O -> acetate + L-arginine [Sus scrofa]; N-acetyl-L-asparagine + H2O -> acetate + L-asparagine [Homo sapiens]; N-acetyl-L-cysteine + H2O -> acetate + L-cysteine [Sus scrofa, Homo sapiens]; N-acetyl-L-ethionine + H2O -> acetate + L-ethionine [Sus scrofa, Homo sapiens]; N-acetyl-L-glutamate + H2O -> acetate + L-glutamate [Sus scrofa, Homo sapiens]; N-acetyl-L-glutamine + H2O -> acetate + L-glutamine [Sus scrofa, Homo sapiens]; N-acetyl-L-histidine + H2O -> acetate + L-histidine [Sus scrofa, Homo sapiens]; N-acetyl-L-isoleucine + H2O -> acetate + L-isoleucine [Sus scrofa]; N-acetyl-L-leucine + H2O -> acetate + L-leucine [Sus scrofa, Homo sapiens]; N-acetyl-L-methionine + H2O -> acetate + L-methionine [Sus scrofa, Homo sapiens]; N-acetyl-L-norleucine + H2O -> acetate + L-norleucine [Sus scrofa, Homo sapiens]; N-acetyl-L-phenylalanine + H2O -> acetate + L-phenylalanine [Sus scrofa, Homo sapiens]; N-acetyl-L-threonine + H2O -> acetate + L-threonine [Sus scrofa, Homo sapiens]; N-acetyl-L-valine + H2O -> acetate + L-valine [Sus scrofa, Homo sapiens]; N-acyl-L-amino acid + H2O -> carboxylate + L-amino acid [Homo sapiens]
Inhibitors (-): DTT [Homo sapiens, Sus scrofa]
KM: 0.43 mM for N-acetyl-L-methionine (25°C, pH7.4) [Homo sapiens]; 0.44 mM for N-acetyl-L-norleucine (25°C, pH7.4) [Homo sapiens]; 1.28 mM for N-acetyl-L-ethionine (25°C, pH7.4) [Homo sapiens]; 1.4 mM for N-acetyl-L-cysteine (25°C, pH7.4) [Homo sapiens]; 1.5 mM for N-acetyl-L-cysteine (25°C, pH 7.4) [Sus scrofa]; 1.57 mM for N-acetyl-L-norleucine (25°C, pH 7.4) [Sus scrofa]; 1.87 mM for N-acetyl-L-ethionine (25°C, pH 7.4) [Sus scrofa]; 2.4 mM for N-acetyl-L-leucine (25°C, pH7.4) [Homo sapiens]; 2.72 mM for N-acetyl-L-methionine (25°C, pH 7.4) [Sus scrofa]; 3.8 mM for N-acetyl-L-leucine (25°C, pH 7.4) [Sus scrofa]; 4.81 mM for N-acetyl-L-phenylalanine (25°C, pH7.4) [Homo sapiens]; 6.72 mM for N-acetyl-L-isoleucine (25°C, pH 7.4) [Sus scrofa]; 10.3 mM for N-acetyl-L-phenylalanine (25°C, pH 7.4) [Sus scrofa]; 11.4 mM for N-acetyl-L-valine (25°C, pH7.4) [Homo sapiens]; 11.9 mM for N-acetyl-L-histidine (25°C, pH 7.4) [Sus scrofa]; 16.6 mM for N-acetyl-L-valine (25°C, pH 7.4) [Sus scrofa]; 20.1 mM for N-acetyl-L-alanine (25°C, pH7.4) [Homo sapiens]; 22.7 mM for N-acetyl-L-histidine (25°C, pH7.4) [Homo sapiens]; 27.7 mM for N-acetyl-L-asparagine (25°C, pH7.4) [Homo sapiens]; 30.9 mM for N-acetyl-L-threonine (25°C, pH 7.4) [Sus scrofa]; 32.5 mM for N-acetyl-L-threonine (25°C, pH7.4) [Homo sapiens]; 34.8 mM for N-acetyl-L-arginine (25°C, pH 7.4) [Sus scrofa]; 43.6 mM for N-acetyl-glycine (25°C, pH 7.4) [Sus scrofa]; 57.6 mM for N-acetyl-L-glutamine (25°C, pH 7.4) [Sus scrofa]; 59.9 mM for N-acetyl-glycine (25°C, pH7.4) [Homo sapiens]; 62.3 mM for N-acetyl-L-glutamine (25°C, pH7.4) [Homo sapiens]; 63 mM for N-acetyl-L-glutamate (25°C, pH7.4) [Homo sapiens]; 102 mM for N-acetyl-L-glutamate (25°C, pH 7.4) [Sus scrofa]
kcat: 0.04-1.97 s-1 for N-acetyl-L-arginine (25°C, pH 7.4) [Sus scrofa]; 0.14 s-1 for N-acetyl-L-phenylalanine (25°C, pH7.4) [Homo sapiens]; 0.81 s-1 for N-acetyl-L-phenylalanine (25°C, pH 7.4) [Sus scrofa]; 1.2 s-1 for N-acetyl-L-histidine (25°C, pH7.4) [Homo sapiens]; 1.21 s-1 for N-acetyl-L-threonine (25°C, pH 7.4) [Sus scrofa]; 1.28 s-1 for N-acetyl-L-isoleucine (25°C, pH 7.4) [Sus scrofa]; 2.23 s-1 for N-acetyl-L-threonine (25°C, pH7.4) [Homo sapiens]; 2.77 s-1 for N-acetyl-L-histidine (25°C, pH 7.4) [Sus scrofa]; 7.6 s-1 for N-acetyl-glycine (25°C, pH 7.4) [Sus scrofa]; 8.53 s-1 for N-acetyl-L-arginine (25°C, pH 7.4) [Sus scrofa]; 11.9 s-1 for N-acetyl-L-valine (25°C, pH 7.4) [Sus scrofa]; 12.4 s-1 for N-acetyl-L-ethionine (25°C, pH7.4) [Homo sapiens]; 14.7 s-1 for N-acetyl-L-valine (25°C, pH7.4) [Homo sapiens]; 28.1 s-1 for N-acetyl-L-cysteine (25°C, pH7.4) [Homo sapiens]; 30.7 s-1 for N-acetyl-L-glutamine (25°C, pH7.4) [Homo sapiens]; 31.7 s-1 for N-acetyl-glycine (25°C, pH7.4) [Homo sapiens]; 34.7 s-1 for N-acetyl-L-cysteine (25°C, pH 7.4) [Sus scrofa]; 38.3 s-1 for N-acetyl-L-methionine (25°C, pH7.4) [Homo sapiens]; 55.5 s-1 for N-acetyl-L-leucine (25°C, pH7.4) [Homo sapiens]; 68.3 s-1 for N-acetyl-L-ethionine (25°C, pH 7.4) [Sus scrofa]; 134 s-1 for N-acetyl-L-methionine (25°C, pH 7.4) [Sus scrofa]; 146 s-1 for N-acetyl-L-glutamine (25°C, pH 7.4) [Sus scrofa]; 156 s-1 for N-acetyl-L-glutamate (25°C, pH7.4) [Homo sapiens]; 156 s-1 for N-acetyl-L-norleucine (25°C, pH7.4) [Homo sapiens]; 160 s-1 for N-acetyl-L-leucine (25°C, pH 7.4) [Sus scrofa]; 207 s-1 for N-acetyl-L-glutamate (25°C, pH 7.4) [Sus scrofa]; 266 s-1 for N-acetyl-L-norleucine (25°C, pH 7.4) [Sus scrofa]
Localisation: cytoplasm [Sus scrofa, Homo sapiens]
Source tissue: kidney [Sus scrofa, Homo sapiens]
Cloning: expression in Baculovirus [Sus scrofa, Homo sapiens]
Names used: hAcy1 [Homo sapiens]; pAcy1 [Sus scrofa]

Su, J.T.; Kim, S.H.; Yan, Y.B. Dissecting the pretransitional conformational changes in aminoacylase I thermal denaturation (2007), Biophys. J., 92, 578-587.
Organisms: Sus scrofa
Source tissue: kidney
pH optimum: 7.5
Temperature optimum: 65 °C
Names used: Acy1

Hsu, S.K.; Lo, H.H.; Kao, C.H.; Lee, D.S.; Hsu, W.H. Enantioselective synthesis of L-homophenylalanine by whole cells of recombinant Escherichia coli expressing L-aminoacylase and N-acylamino acid racemase genes from Deinococcus radiodurans BCRC12827 (2006), Biotechnol. Prog., 22, 1578-1584.
Organisms: Deinococcus radiodurans
Substrates and products: N-acetyl-D-Homophenylalanine + H2O -> acetate + D-Homophenylalanine; N-acetyl-L-Homophenylalanine + H2O -> acetate + L-Homophenylalanine
Inhibitors (-): EDTA
Specific activity: 1.74 U/mg in phosphate buffer and 0.88 U/mg in 0.1M Tris-HCl buffer
Molecular weight: 42000 Da
pH optimum: 8
pH range: 3.7-10.8 (using different buffers containing N-acetyl-D-Homophenylalanine or N-acetyl-L-Homophenylalanine)
Temperature optimum: 45 °C
Temperature range: 20-90 °C
Storage: 4°C, pH 8
Cloning: expression in Escherichia coli
Names used: LAA

Newman, D.; Abuladze, N.; Scholz, K.; Dekant, W.; Tsuprun, V.; Ryazantsev, S.; Bondar, G.; Sassani, P.; Kurtz, I.; Pushkin, A. Specificity of aminoacylase III-mediated deacetylation of mercapturic acids (2007), Drug Metab. Dispos., 35, 43-50.
Organisms: Mus musculus
Protein: Acy1 (Q99JW2)
Substrates and products: N-acetyl-L-histidine + H2O -> acetate + L-histidine; N-acetyl-L-phenylalanine + H2O -> acetate + L-phenylalanine; N-acetyl-L-tryptophan + H2O -> acetate + L-tryptophan; N-acetyl-L-tyrosine + H2O -> acetate + L-tyrosine; N-acetyl-S-(1,1,2,2-tetrafluoroethyl)-L-cysteine + H2O -> acetate + S-(1,1,2,2-tetrafluoroethyl)-L-cysteine; N-acetyl-S-(1,2,2-trichlorovinyl)-L-cysteine + H2O -> acetate + S-(1,2,2-trichlorovinyl)-L-cysteine; N-acetyl-S-(1,2,3,4,4-pentachlorobutadienyl)-L-cysteine + H2O -> acetate + S-(1,2,3,4,4-pentachlorobutadienyl)-L-cysteine; N-acetyl-S-(1,2-dichlorovinyl)-L-cysteine + H2O -> acetate + S-(1,2-dichlorovinyl)-L-cysteine; N-acetyl-S-(2,2-dichloro-1,1-difluoroethyl)-L-cysteine + H2O -> acetate + S-(2,2-dichloro-1,1-difluoroethyl)-L-cysteine; N-acetyl-S-(2,2-dichlorovinyl)-L-cysteine + H2O -> acetate + S-(2,2-dichlorovinyl)-L-cysteine; N-acetyl-S-(2,2-difluoro-1,1-dichloroethyl)-L-cysteine + H2O -> acetate + S-(2,2-difluoro-1,1-dichloroethyl)-L-cysteine; N-acetyl-S-(2-chloro-1,1,2-trifluoroethyl)-L-cysteine + H2O -> acetate + S-(2-chloro-1,1,2-trifluoroethyl)-L-cysteine; N-acetyl-S-(2-chlorobenzyl)-L-cysteine + H2O -> acetate + S-(2-chlorobenzyl)-L-cysteine; N-acetyl-S-(2-fluorobenzyl)-L-cysteine + H2O -> acetate + S-(2-fluorobenzyl)-L-cysteine; N-acetyl-S-(3-fluorobenzyl)-L-cysteine + H2O -> acetate + S-(3-fluorobenzyl)-L-cysteine; N-acetyl-S-(4-bromobenzyl)-L-cysteine + H2O -> acetate + S-(4-bromobenzyl)-L-cysteine; N-acetyl-S-(4-chlorobenzyl)-L-cysteine + H2O -> acetate + S-(4-chlorobenzyl)-L-cysteine; N-acetyl-S-(4-methoxybenzyl)-L-cysteine + H2O -> acetate + S-(4-methoxybenzyl)-L-cysteine; N-acetyl-S-benzyl-L-cysteine + H2O -> acetate + S-benzyl-L-cysteine; N-alpha-acetyl-L-lysine + H2O -> acetate + L-lysine
Activators (+): DTT (activates murine AAIII)
Inhibitors (-): PCMB (inhibits murine AAIII)
KM: 0.25 mM for N-acetyl-S-(1,1,2,2-tetrafluoroethyl)-L-cysteine (37°C, pH 7.5); 0.28 mM for N-acetyl-S-(2-chloro-1,1,2-trifluoroethyl)-L-cysteine (37°C, pH 7.5); 0.3 mM for N-acetyl-S-(4-chlorobenzyl)-L-cysteine (37°C, pH 7.5); 0.3 mM for N-acetyl-S-(2,2-difluoro-1,1-dichloroethyl)-L-cysteine (37°C, pH 7.5); 0.4 mM for N-acetyl-S-(2,2-dichlorovinyl)-L-cysteine (37°C, pH 7.5); 0.5 mM for N-acetyl-S-(4-bromobenzyl)-L-cysteine (37°C, pH 7.5); 0.6 mM for N-acetyl-S-(3-fluorobenzyl)-L-cysteine (37°C, pH 7.5); 0.8 mM for N-acetyl-S-(4-methoxybenzyl)-L-cysteine (37°C, pH 7.5); 0.9 mM for N-acetyl-S-(1,2-dichlorovinyl)-L-cysteine (37°C, pH 7.5); 1 mM for N-acetyl-S-(1,2,3,4,4-pentachlorobutadienyl)-L-cysteine (37°C, pH 7.5); 1.1 mM for N-acetyl-S-benzyl-L-cysteine (37°C, pH 7.5); 1.2 mM for N-acetyl-L-tryptophan (37°C, pH 7.5); 1.2 mM for N-acetyl-S-(1,2,2-trichlorovinyl)-L-cysteine (37°C, pH 7.5); 1.3 mM for N-alpha-acetyl-L-lysine (37°C, pH 7.5); 1.3 mM for N-acetyl-S-(2-fluorobenzyl)-L-cysteine (37°C, pH 7.5); 1.4 mM for N-acetyl-L-tyrosine (37°C, pH 7.5); 1.45 mM for N-acetyl-S-(2-chlorobenzyl)-L-cysteine (37°C, pH 7.5); 1.6 mM for N-acetyl-L-phenylalanine (37°C, pH 7.5); 1.8 mM for N-acetyl-L-histidine (37°C, pH 7.5); 5.3 mM for N-acetyl-S-(2,2-dichloro-1,1-difluoroethyl)-L-cysteine (37°C, pH 7.5)
Localisation: cytoplasm
Source tissue: kidney
Subunits: homotetramer (PAGE)
Molecular weight: 140000 Da (expressed in HEK293T cells)
pH range: 7.5-7.7
Temperature optimum: 40 °C
Cloning: expression in HEK293T cells
Names used: AAIII